A pathway in Caenorhabditis elegans.

How the pathway is wired (the order is not curated; it follows the arrows of the diagram):
1. LIN-3 leads to LET-23
2. LET-23 leads to SEM-5
3. MPK-1 inhibits LIN-1
4. LIN-1 inhibits egl-17
5. (SEM-5, SOS-1) leads to LET-60
6. LET-60 leads to LIN-45

Members (12): lin-3, let-23, sem-5, sos-1, let-60, lin-45, mek-2, mpk-1, lin-31, lin-1, lin-39, egl-17

Pathway name: EGF signaling in vulval development
Caenorhabditis elegans pathway, WikiPathways WP2221
Classified as: Ras mediated signaling pathway; epidermal growth factor/neuregulin signaling pathway

EGF signaling is a key pathway involved in vulval patterning. Vulval precursor cell patterning requires input and cooperation between both EGF LIN-3 graded signaling through LET-23 as well as a sequential, subordinate signal involving DSL ligands acting via LIN-12.
See figure 8 here: http://www.wormbook.org/chapters/www_vulvaldev/vulvaldev.pdf

Diagram labels: LIGAND; RECEPTOR; SIGNAL TRANSDUCTION; TARGET GENES; TRANSCRIPTIONAL REGULATOR
Literature for components:
- LIN-3: PMID 18050418
- LET-23: PMID 18050418
- SEM-5: PMID 18050418
- SOS-1: PMID 18050418
- LET-60: PMID 18050418
- LIN-45: PMID 18050418
- MEK-2: PMID 18050418
- MPK-1: PMID 18050418
- LIN-31: PMID 18050418
- LIN-1: PMID 18050418
- lin-39: PMID 18050418
- egl-17: PMID 18050418
References:
- Sternberg PW (2005) Vulval development. WormBook. PMID 18050418